CTP biosynthesis via de novo pathway in Pyrococcus abyssi (strain GE5 / Orsay)

Class: Pyrimidine metabolism

Sub-pathway: UDP from UMP (UMPK route)
Step 1 of 1: Uridylate kinase, gene pyrH (PYRAB07470), UniProt Q9V0P2, EC 2.7.4.22
  UMP + ATP = UDP + ADP [RHEA:24400]
  Regulation: Inhibited by UTP.
  Location: Cytoplasm
  Evidence for the pathway: by sequence model

Sub-pathway: CTP from UDP
Step 2 of 2: CTP synthase, gene pyrG (PYRAB03550), UniProt Q9V1S2, EC 6.3.4.2
  UTP + L-glutamine + ATP + H2O = CTP + L-glutamate + ADP + phosphate + 2 H(+) [RHEA:26426]
  L-glutamine + H2O = L-glutamate + NH4(+) [RHEA:15889]
  UTP + NH4(+) + ATP = CTP + ADP + phosphate + 2 H(+) [RHEA:16597]
  Regulation: Allosterically activated by GTP, when glutamine is the substrate; GTP has no effect on the reaction when ammonia is the substrate. The allosteric effector GTP functions by stabilizing the protein conformation that binds the tetrahedral intermediate(s) formed during glutamine hydrolysis. Inhibited by the product CTP, via allosteric rather than competitive inhibition.
  Evidence for the pathway: by sequence model
